Pyruvate Metabolism in Escherichia coli O157:H7 str. Sakai
Subsystem of iECs_1301, a genome-scale metabolic model of Escherichia coli O157:H7 str. Sakai. It holds 11 reactions and 38 genes.

1. Acetate kinase, EC 2.7.2.15, 2.7.2.1
   Acetate + ATP <=> Acetyl phosphate + ADP  (cytosol)
   Genes: ECs3995 or ECs3180 or ECs2559

2. Phosphotransacetylase, EC 2.3.1.8
   Acetyl-CoA + Phosphate <=> Acetyl phosphate + CoA  (cytosol)
   Genes: ECs3181 or ECs3320

3. Acetyl-CoA synthetase, EC 6.2.1.1
   Acetate + ATP + CoA => Acetyl-CoA + AMP + Diphosphate  (cytosol)
   Genes: ECs5051

4. Acetaldehyde dehydrogenase (acetylating), EC 1.2.1.10
   Acetaldehyde + CoA + NAD+ <=> Acetyl-CoA + H+ + NADH  (cytosol)
   Genes: ECs0406 or ECs1741

5. Pyruvate synthase
   CoA + 2 Flavodoxin semi oxidized + Pyruvate <=> Acetyl-CoA + CO2 + 2 Flavodoxin reduced + H+  (cytosol)
   Genes: (ECs0715 and ECs2000) or (ECs3767 and ECs2000)

6. Alcohol dehydrogenase (ethanol), EC 1.1.1.71, 1.1.1.1
   Ethanol + NAD+ <=> Acetaldehyde + H+ + NADH  (cytosol)
   Genes: ECs2082 or ECs1741 or ECs0411

7. D-lactate dehydrogenase, EC 1.1.1.28
   D-Lactate + NAD+ <=> H+ + NADH + Pyruvate  (cytosol)
   Genes: ECs3020 or ECs2002

8. Pyruvate formate lyase, EC 2.3.1.54
   CoA + Pyruvate => Acetyl-CoA + Formate  (cytosol)
   Genes: (ECs0985 and ECs0986) or (ECs0985 and ECs3994) or (ECs4880 and ECs4881) or ((ECs0985 and ECs0986) and ECs3445)

9. Formate-hydrogen lyase
   Formate + H+ => CO2 + Hydrogen  (cytosol)
   Genes: (ECs5061 and (ECs3343 and ECs3344 and ECs3345 and ECs3346 and ECs3347 and ECs3348 and ECs3349 and ECs3350 and ECs3351 and ECs3352)) or (ECs5061 and (ECs3575 and ECs3576 and ECs3349 and ECs3578 and ECs3579 and ECs3580)) Closed in the default model.

10. Pyruvate flavodoxin oxidoreductase, EC 1.2.7.-, 1.2.7.1
   CoA + Flavodoxin (oxidized) - obsolete + H+ + Pyruvate => Acetyl-CoA + CO2 + Flavodoxin (reduced) - obsolete  (cytosol)
   Genes: (ECs0715 and ECs2000) or (ECs3767 and ECs2000)

11. Oxaloacetate decarboxylase, EC 4.1.1.3, 1.1.1.38, 1.1.1.40
   H+ + Oxaloacetate => CO2 + Pyruvate  (cytosol)
   Genes: ECs2560

Genes: ECs0406, ECs1741, ECs3995, ECs3180, ECs2559, ECs5051, ECs2082, ECs0411, ECs5061, ECs3343, ECs3344, ECs3345, ECs3346, ECs3347, ECs3348, ECs3349, ECs3350, ECs3351, ECs3352, ECs3575, ECs3576, ECs3578, ECs3579, ECs3580, ECs3020, ECs2002, ECs2560, ECs0985, ECs0986, ECs3994, ECs4880, ECs4881, ECs3445, ECs0715, ECs2000, ECs3767, ECs3181, ECs3320